Reaction: NADH + O2 + 2,6-dichlorophenol = 2,6-dichlorohydroquinone + NAD(+) + H2O
Mass and charge balanced.
Compounds:
- NADH (MNXM10; chebi:57945), C21H27N7O14P2, charge -2, SMILES NC(=O)C1=CN([C@@H]2O[C@H](COP(=O)([O-])OP(=O)([O-])OC[C@H]3O[C@@H](N4C=NC5=C4N=CN=C5N)[C@H](O)[C@@H]3O)[C@@H](O)[C@H]2O)C=CC1
- O2 (MNXM735438; chebi:15379), O2, charge 0, SMILES O=O
- 2,6-dichlorophenol (MNXM8046; chebi:28457), C6H4Cl2O, charge 0, SMILES OC1=C(Cl)C=CC=C1Cl
- 2,6-dichlorohydroquinone (MNXM2466; chebi:141024), C6H3Cl2O2, charge -1, SMILES [O-]C1=C(Cl)C=C(O)C=C1Cl
- NAD(+) (MNXM8; chebi:57540), C21H26N7O14P2, charge -1, SMILES NC(=O)C1=CC=C[N+]([C@@H]2O[C@H](COP(=O)([O-])OP(=O)([O-])OC[C@H]3O[C@@H](N4C=NC5=C4N=CN=C5N)[C@H](O)[C@@H]3O)[C@@H](O)[C@H]2O)=C1
- H2O (WATER; mnx:WATER), H2O, charge 0, SMILES [H]O[H]

The same reaction in each source database:
- KEGG: 2,6-Dichlorophenol + Oxygen + NADH + H+ <=> 2,6-Dichlorohydroquinone + NAD+ + H2O
- ModelSEED: NADH + O2 + H+ + 2,6-Dichlorophenol = H2O + NAD + 2,6-Dichlorohydroquinone

Names: R05448
EC numbers: 1.14.13.-
Source identifiers: KEGG R05448, ModelSEED rxn03748
MetaNetX MNXR109595
